Automatic matches of the figure's words to Homo sapiens gene names (unchecked): APC, CTNNB1, GSK3B, HGF
Automatic matches of the figure's words to Mus musculus gene names (unchecked): Apc, Ctnnb1, Gsk3b, Hgf

Caption: Pharmacological targeting of the tumor microenvironment factors involved in the activation of β-catenin signaling in colorectal cancer. Several therapeutic strategies to block or inhibit the induction of the β-catenin pathway by tumor microenvironment factors in colorectal cancer (CRC) are currently under clinical study. This figure is original for this work. APC: Adenomatous polyposis coli; BMP: Bone morphogenic protein; CK1α: Casein kinase 1 alpha; CXCL: C-X-C motif chemokine ligand; GSK3β: Glycogen Synthase Kinase 3 Beta; HGF: Hepatocyte growth factor; IL: Interleukin; PTHrP: Parathyroid Hormone-related Peptide; PG: prostaglandin; TCF/LEF: T-cell factor/lymphoid enhancer factor; TGF-β: Transforming growth factor-beta; TNF-α: Tumor necrosis factor-α; Wnt: Wingless protein.
Paper: Tumor microenvironment involvement in colorectal cancer progression via Wnt/β-catenin pathway: Providing understanding of the complex mechanisms of chemoresistance. María Belén Novoa Díaz, et al. World J Gastroenterol. 2022 Jul 14;28(26):3027-3046. PMC9331520, F4
Pathway figure: Tumor microenvironment involvement in colorectal cancer progression via Wnt/Beta-catenin pathway: Providing understanding of the complex mechanisms of chemoresistance
